Leukocyte transendothelial migration - Homo sapiens (human)
KEGG pathway hsa04670
Organism: Homo sapiens (human) (Eukaryotes > Animals > Mammals > Primates)
Class: Organismal Systems > Immune system

Leukocyte migaration from the blood into tissues is vital for immune surveillance and inflammation. During this diapedesis of leukocytes, the leukocytes bind to endothelial cell adhesion molecules (CAM) and then migrate across the vascular endothelium. A leukocyte adherent to CAMs on the endothelial cells moves forward by leading-edge protrusion and retraction of its tail. In this process, alphaL /beta2 integrin activates through Vav1, RhoA, which subsequently activates the kinase p160ROCK. ROCK activation leads to MLC phosphorylation, resulting in retraction of the actin cytoskeleton. Moreover, Leukocytes activate endothelial cell signals that stimulate endothelial cell retraction during localized dissociation of the endothelial cell junctions. ICAM-1-mediated signals activate an endothelial cell calcium flux and PKC, which are required for ICAM-1 dependent leukocyte migration. VCAM-1 is involved in the opening of the "endothelial passage" through which leukocytes can extravasate. In this regard, VCAM-1 ligation induces NADPH oxidase activation and the production of reactive oxygen species (ROS) in a Rac-mediated manner, with subsequent activation of matrix metallopoteinases and loss of VE-cadherin-mediated adhesion.

## Interactions and regulation
RAPGEF3/RAPGEF4 activates the complex of RAP1A/RAP1B + RASSF5.
The complex of RAP1A/RAP1B + RASSF5 activates the complex of ITGB1 + ITGA4, the complex of ITGAL + ITGB2 and the complex of ITGAM + ITGB2.
The complex of ITGAL + ITGB2 activates VAV3/VAV1/VAV2.
The complex of ITGAL + ITGB2 acts indirectly on PTK2B.
VAV3/VAV1/VAV2 activates RHOA.
RHOA activates ROCK1/ROCK2.
ROCK1/ROCK2 activates MYL12B group (MYL12B, MYL9, MYL12A, MYL11, MYL2, MYL5, MYL7, MYL10).
PTK2B acts indirectly on VAV3/VAV1/VAV2.
VAV3/VAV1/VAV2 activates RAC2, CDC42 and RAC1.
JAM3 binds the complex of ITGB2 + ITGAM.
F11R binds the complex of ITGB2 + ITGAL.
VCAM1 binds the complex of ITGB1 + ITGA4 and MSN/EZR.
VCAM1 acts indirectly on PIK3CA group (PIK3CA, PIK3CB, PIK3CD, PIK3R1, PIK3R2, PIK3R3, P3R3URF-PIK3R3).
MSN/EZR acts indirectly on ACTB/ACTG1.
PIK3CA group acts indirectly on RAC1.
RAC1 activates the complex of CYBB + CYBA + NCF2 + NCF1 + NCF4.
MSN/EZR binds ICAM1.
ICAM1 binds the complex of ITGAL + ITGB2.
ICAM1 activates PLCG1/PLCG2.
ICAM1 acts indirectly on RHOA.
RHOA acts indirectly on PTK2, PXN and BCAR1.
ROCK1/ROCK2 activates MYL12B group by phosphorylation.
MYL12B group activates ACTB/ACTG1.
ACTB/ACTG1 binds CTNNA1/CTNNA2/CTNNA3.
CTNNA1/CTNNA2/CTNNA3 binds CTNNB1.
THY1 binds the complex of ITGAM + ITGB2.
THY1 inhibits ARHGAP35/ARHGAP5.
ARHGAP35/ARHGAP5 inhibits RHOA.
CXCL12 binds CXCR4.
CXCR4 binds GNAI1/GNAI2/GNAI3.
CXCR4 acts indirectly on PTK2B.
GNAI1/GNAI2/GNAI3 activates PIK3CA group.
PIK3CA group activates ITK/TXK.
ITK/TXK activates VAV3/VAV1/VAV2.
JAM2 binds the complex of ITGB1 + ITGA4.
CD99/CD99L2 binds CD99/CD99L2.
PECAM1 binds CTNNB1.
PECAM1 dissociates from PECAM1.
PRKCA/PRKCB/PRKCG acts indirectly on PTK2, PXN and BCAR1.
RAP1A/RAP1B inhibits RHOA and SIPA1.
RAP1A/RAP1B binds AFDN.
CLDN24 group (CLDN24, CLDN34, OCLN, CLDN16, CLDN4, CLDN3, CLDN7, CLDN23, CLDN19, CLDN14, CLDN15, CLDN17, CLDN20, CLDN11, CLDN18, CLDN22, CLDN25, CLDN5, CLDN12, CLDN10, CLDN8, CLDN6, CLDN2, CLDN1, CLDN9, ESAM) binds CLDN24 group.
CDH5 binds CTNND1 and CTNNB1.
CDH5 dissociates from CDH5.

## Genes
CLDN24 (100132463): claudin 24 [K06087]
CLDN34 (100288814): claudin 34 [K06087]
CDH5 (1003): cadherin 5 [K06533]
OCLN (100506658): occludin [K06088]
MYL12B (103910): myosin light chain 12B [K12757]
MYL9 (10398): myosin light chain 9 [K12755]
RAPGEF3 (10411): Rap guanine nucleotide exchange factor 3 [K08014]
VAV3 (10451): vav guanine nucleotide exchange factor 3 [K05730]
MYL12A (10627): myosin light chain 12A [K12757]
CLDN16 (10686): claudin 16 [K06087]
P3R3URF-PIK3R3 (110117499): P3R3URF-PIK3R3 readthrough [K02649]
RAPGEF4 (11069): Rap guanine nucleotide exchange factor 4 [K04351]
CLDN4 (1364): claudin 4 [K06087]
CLDN3 (1365): claudin 3 [K06087]
CLDN7 (1366): claudin 7 [K06087]
CLDN23 (137075): claudin 23 [K06087]
MAPK14 (1432): mitogen-activated protein kinase 14 [K04441; EC 2.7.11.24]
CLDN19 (149461): claudin 19 [K06087]
CTNNA1 (1495): catenin alpha 1 [K05691]
CTNNA2 (1496): catenin alpha 2 [K05691]
CTNNB1 (1499): catenin beta 1 [K02105]
CTNND1 (1500): catenin delta 1 [K05690]
CYBA (1535): cytochrome b-245 alpha chain [K08009]
CYBB (1536): cytochrome b-245 beta chain [K21421; EC 1.-.-.-]
PTK2B (2185): protein tyrosine kinase 2 beta [K05871; EC 2.7.10.2]
CLDN14 (23562): claudin 14 [K06087]
CLDN15 (24146): claudin 15 [K06087]
CLDN17 (26285): claudin 17 [K06087]
GNAI1 (2770): G protein subunit alpha i1 [K04630]
GNAI2 (2771): G protein subunit alpha i2 [K04630]
GNAI3 (2773): G protein subunit alpha i3 [K04630]
ARHGAP35 (2909): Rho GTPase activating protein 35 [K05732]
CTNNA3 (29119): catenin alpha 3 [K05691]
MYL11 (29895): myosin light chain 11 [K12758]
ICAM1 (3383): intercellular adhesion molecule 1 [K06490]
ITGA4 (3676): integrin subunit alpha 4 [K06483]
ITGAL (3683): integrin subunit alpha L [K05718]
ITGAM (3684): integrin subunit alpha M [K06461]
ITGB1 (3688): integrin subunit beta 1 [K05719]
ITGB2 (3689): integrin subunit beta 2 [K06464]
ITK (3702): IL2 inducible T cell kinase [K07363; EC 2.7.10.2]
RHOA (387): ras homolog family member A [K04513]
ARHGAP5 (394): Rho GTPase activating protein 5 [K13709]
RHOH (399): ras homolog family member H [K07873]
CD99 (4267): CD99 molecule (Xg blood group) [K06520]
AFDN (4301): afadin, adherens junction formation factor [K05702]
MMP2 (4313): matrix metallopeptidase 2 [K01398; EC 3.4.24.24]
MMP9 (4318): matrix metallopeptidase 9 [K01403; EC 3.4.24.35]
MSN (4478): moesin [K05763]
MYL2 (4633): myosin light chain 2 [K10351]
MYL5 (4636): myosin light chain 5 [K12753]
NCF2 (4688): neutrophil cytosolic factor 2 [K08010]
NCF4 (4689): neutrophil cytosolic factor 4 [K08012]
CLDN20 (49861): claudin 20 [K06087]
CLDN11 (5010): claudin 11 [K06087]
F11R (50848): F11 receptor [K06089]
CLDN18 (51208): claudin 18 [K06087]
PECAM1 (5175): platelet and endothelial cell adhesion molecule 1 [K06471]
PIK3CA (5290): phosphatidylinositol-4,5-bisphosphate 3-kinase catalytic subunit alpha [K00922; EC 2.7.1.153]
PIK3CB (5291): phosphatidylinositol-4,5-bisphosphate 3-kinase catalytic subunit beta [K00922; EC 2.7.1.153]
PIK3CD (5293): phosphatidylinositol-4,5-bisphosphate 3-kinase catalytic subunit delta [K00922; EC 2.7.1.153]
PIK3R1 (5295): phosphoinositide-3-kinase regulatory subunit 1 [K02649]
PIK3R2 (5296): phosphoinositide-3-kinase regulatory subunit 2 [K02649]
PLCG1 (5335): phospholipase C gamma 1 [K01116; EC 3.1.4.11]
PLCG2 (5336): phospholipase C gamma 2 [K05859; EC 3.1.4.11]
CLDN22 (53842): claudin 22 [K06087]
PRKCA (5578): protein kinase C alpha [K02677; EC 2.7.11.13]
PRKCB (5579): protein kinase C beta [K02677, K19662; EC 2.7.11.13, 2.7.11.13]
PRKCG (5582): protein kinase C gamma [K02677, K19663; EC 2.7.11.13, 2.7.11.13]
MAPK11 (5600): mitogen-activated protein kinase 11 [K04441; EC 2.7.11.24]
MAPK13 (5603): mitogen-activated protein kinase 13 [K04441; EC 2.7.11.24]
PTK2 (5747): protein tyrosine kinase 2 [K05725; EC 2.7.10.2]
PTPN11 (5781): protein tyrosine phosphatase non-receptor type 11 [K07293; EC 3.1.3.48]
PXN (5829): paxillin [K05760]
JAM2 (58494): junctional adhesion molecule 2 [K06735]
MYL7 (58498): myosin light chain 7 [K12754]
RAC1 (5879): Rac family small GTPase 1 [K04392]
RAC2 (5880): Rac family small GTPase 2 [K07860]
RAP1A (5906): RAP1A, member of RAS oncogene family [K04353]
RAP1B (5908): RAP1B, member of RAS oncogene family [K07836]
ACTB (60): actin beta [K05692]
ROCK1 (6093): Rho associated coiled-coil containing protein kinase 1 [K04514; EC 2.7.11.39]
MAPK12 (6300): mitogen-activated protein kinase 12 [K04441; EC 2.7.11.24]
CXCL12 (6387): C-X-C motif chemokine ligand 12 [K10031]
CLDN25 (644672): claudin 25 [K06087]
SIPA1 (6494): signal-induced proliferation-associated 1 [K08013]
NCF1 (653361): neutrophil cytosolic factor 1 [K08011]
THY1 (7070): Thy-1 cell surface antigen [K06514]
ACTG1 (71): actin gamma 1 [K05692]
CLDN5 (7122): claudin 5 [K06087]
TXK (7294): TXK tyrosine kinase [K08016; EC 2.7.10.2]
VASP (7408): vasodilator stimulated phosphoprotein [K06274]
VAV1 (7409): vav guanine nucleotide exchange factor 1 [K05730]
VAV2 (7410): vav guanine nucleotide exchange factor 2 [K05730]
VCAM1 (7412): vascular cell adhesion molecule 1 [K06527]
VCL (7414): vinculin [K05700]
EZR (7430): ezrin [K08007]
CXCR4 (7852): C-X-C motif chemokine receptor 4 [K04189]
ACTN4 (81): actinin alpha 4 [K05699]
RASSF5 (83593): Ras association domain family member 5 [K08015]
CD99L2 (83692): CD99 molecule like 2 [K06520]
JAM3 (83700): junctional adhesion molecule 3 [K06785]
PIK3R3 (8503): phosphoinositide-3-kinase regulatory subunit 3 [K02649]
ACTN1 (87): actinin alpha 1 [K05699]
CLDN12 (9069): claudin 12 [K06087]
CLDN10 (9071): claudin 10 [K06087]
CLDN8 (9073): claudin 8 [K06087]
CLDN6 (9074): claudin 6 [K06087]
CLDN2 (9075): claudin 2 [K06087]
CLDN1 (9076): claudin 1 [K06087]
CLDN9 (9080): claudin 9 [K06087]
ESAM (90952): endothelial cell adhesion molecule [K06787]
MYL10 (93408): myosin light chain 10 [K12756]
ROCK2 (9475): Rho associated coiled-coil containing protein kinase 2 [K04514, K17388; EC 2.7.11.39, 2.7.11.39]
BCAR1 (9564): BCAR1 scaffold protein, Cas family member [K05726]
CDC42 (998): cell division cycle 42 [K04393]

## Compounds on the reference map, across all species
Hydrogen peroxide; Calcium cation; 3',5'-Cyclic AMP; 1-Phosphatidyl-D-myo-inositol 4,5-bisphosphate

## Drugs
Alicaforsen sodium (USAN); Batimastat (USAN/INN); Ilomastat (USAN/INN); Marimastat (USAN/INN); Prinomastat (USAN/INN); Rebimastat (USAN/INN); Tanomastat (USAN/INN); Enlimomab (USAN/INN); Erlizumab (USAN/INN); Midostaurin (JAN/USAN/INN); Natalizumab (USAN/INN); Carotegrast methyl (JAN); Valategrast hydrochloride (USAN); Lifitegrast (USAN/INN); Lifitegrast sodium (USAN); Ripasudil hydrochloride hydrate (JAN/USAN); Defactinib (USAN/INN); Zolbetuximab (USAN/INN); Olaptesed pegol (INN); Soquelitinib (USAN); Osemitamab (USAN/INN); Vociprotafib (USAN/INN); Migoprotafib (USAN/INN); Lixudebart (USAN/INN); Ripasudil (USAN/INN); Spevatamig (USAN/INN); Sonesitatug (USAN/INN); Sonesitatug vedotin (USAN/INN); Ixotatug (USAN/INN)

## Related pathways
Cell adhesion molecule (CAM) interaction; Regulation of actin cytoskeleton

## References
van Buul JD and Hordijk PL. Signaling in leukocyte transendothelial migration. Arterioscler Thromb Vasc Biol 24:824-33 (2004) doi:10.1161/01.ATV.0000122854.76267.5c
Wittchen ES et al. Trading spaces: Rap, Rac, and Rho as architects of transendothelial migration. Curr Opin Hematol 12:14-21 (2005) doi:10.1097/01.moh.0000147892.83713.a7
Barreiro O et al. Interactive protrusive structures during leukocyte adhesion and transendothelial migration. Front Biosci 9:1849-63 (2004) doi:10.2741/1285
Cook-Mills JM and Deem TL. Active participation of endothelial cells in inflammation. J Leukoc Biol 77:487-95 (2005) doi:10.1189/jlb.0904554
Imhof BA and Aurrand-Lions M. Adhesion mechanisms regulating the migration of monocytes. Nat Rev Immunol 4:432-44 (2004) doi:10.1038/nri1375
Deem TL and Cook-Mills JM. Vascular cell adhesion molecule 1 (VCAM-1) activation of endothelial cell matrix metalloproteinases: role of reactive oxygen species. Blood 104:2385-93 (2004) doi:10.1182/blood-2004-02-0665
Etienne-Manneville S et al. ICAM-1-coupled cytoskeletal rearrangements and transendothelial lymphocyte migration involve intracellular calcium signaling in brain endothelial cell lines. J Immunol 165:3375-83 (2000) doi:10.4049/jimmunol.165.6.3375
Chavakis T et al. Leukocyte trans-endothelial migration: JAMs add new pieces to the puzzle. Thromb Haemost 89:13-7 (2003) doi:10.1055/s-0037-1613537
Berg LJ et al. Tec family kinases in T lymphocyte development and function. Annu Rev Immunol 23:549-600 (2005) doi:10.1146/annurev.immunol.22.012703.104743
